Epithelial cell alarmin cytokines: Frontline mediators of the asthma inflammatory response
Epithelial cell alarmin cytokines: Frontline mediators of the asthma inflammatory response. Marc Duchesne, et al. Front Immunol. 2022;13:975914. PMC9616080, F4

IL-33 signalling pathways through MyD88. The IL-33 signaling pathway requires a heterodimer of ST2 and IL-1 receptor accessory protein (IL- 1RAcP) to activate and signal through MyD88. If IL-33 avoids binding to soluble ST2 decoys, it signals through MyD88 to interact with IRAK1 and IRAK4, which in turns activate TRAF6 and leads to NF-kB and AP-1 gene upregulation of IL-5, IL-13 and MCP-1. AP-1 is also able to activate independently of MyD88 through an undiscovered pathway involving MAP kinases.

Text mining of the figure suggests these Homo sapiens genes: IL33, IL33R, ST2, MYD88, IRAK1, TRAF6, IRAK4
